3,7-dimethoxyflavone
Homo sapiens, Comparative Toxicogenomics Database, MeSH C091547

3,7-dimethoxyflavone results in decreased expression of mRNA:
- CYP1B1 (PMID 17637178)
